Published model iCR744: Purine synthesis
Organism: an organism that the file does not name
2 reactions and 2 genes.
The model file names no subsystems; reactions are grouped by the subsystem or pathway that their identifiers have in BiGG, VMH, KEGG or MetaCyc, so a group may be only a fragment of its pathway.

- 5aizc + asp-L + atp <=> 25aics + adp + h + pi in the cytoplasm. phosphoribosylaminoimidazolesuccinocarboxamide synthase, encoded by Rfer_0203.
- atp + gly + pram => adp + gar + h + pi in the cytoplasm. phosphoribosylglycinamide synthetase, encoded by Rfer_2076.